CK1, choline kinase 1 (Arabidopsis thaliana)
============================================

Lipid-related gene in the LIPID MAPS Proteome Database (LMP010970). Gene ID 843500. UniProt Q9M9H6.

Synonyms: ATCK1; CHOLINE KINASE; choline kinase 1; CK; CK1; F14O23.8; F14O23_8
Alternate names: choline kinase 1
EC Number: 2.7.1.32
Summary: Encodes choline kinase. mRNA levels are increased in response to wounding.
Catalytic Activity: ATP + choline = ADP + phosphocholine.
Function: Involved in phospholipid biosynthesis. Catalyzes the first step in phosphatidylcholine biosynthesis (By similarity). {ECO:0000250}.
Induction: By wounding, and salt and osmotic stresses. {ECO:0000269 PubMed:15147879, ECO:0000269 PubMed:9342878}.
Pathway: Phospholipid metabolism; phosphatidylcholine biosynthesis; phosphocholine from choline: step 1/1.
Similarity: Belongs to the choline/ethanolamine kinase family. {ECO:0000305}.
Tissue Specificity: Expressed in roots. Expressed at low levels in cauline leaves and flowers. {ECO:0000269 PubMed:9342878}.
KEGG pathways: Glycerophospholipid metabolism
Reactome pathways: Synthesis of PC; Synthesis of PE
GO function: ATP binding (IEA); choline kinase activity (ISS)
GO process: CDP-choline pathway (ISS); response to wounding (IEP)
Domains: Choline kinase, N-terminal; Choline/Ethanolamine kinase; Protein kinase-like domain